Organism: Thermotogales
Source: RegPrecise 3
Regulator type: Transcription factor
Regulation mode: activator
Genomes: Thermotoga sp. RQ2 (2 genes); Thermotoga maritima MSB8 (2 genes); Thermotoga neapolitana DSM 4359 (1 genes); Fervidobacterium nodosum Rt17-B1 (2 genes); Thermotoga petrophila RKU-1 (2 genes); Thermosipho melanesiensis BI429 (2 genes); Petrotoga mobilis SJ95 (2 genes); Thermotoga lettingae TMO (2 genes); Thermosipho africanus TCF52B (2 genes); Thermotogales bacterium TBF 19.5.1 (3 genes); Thermotoga naphthophila RKU-10 (2 genes)
Most common sites: CCCGTAACAATTGTTACGGA, TCTGTAACAATTGTTACGAG, CTCGTAACAATTGTTACAGA, TCCGTAACAATTGTTACGGG, CCCGTAACAATTGTTACAGA, TCTGTAACAATTGTTACGGG

Regulated gene orthologs, most conserved first:
- hcp (Hydroxylamine reductase (EC 1.7.-.-)): 11 of 11 genomes (TRQ2_1643, TM1172, CTN_1403, Fnod_1302, Tpet_1577, Tmel_0754, Pmob_1163, Tlet_0222, THA_824, Kole_1154, Tnap_1597)
- hcpR (Transcriptional regulator HcpR, Crp/Fnr family): 8 of 11 genomes (TRQ2_1644, TM1171, Fnod_1303, Tpet_1578, Pmob_1162, Tlet_1357, Kole_1156, Tnap_1598)
- ytfE (Regulator of cell morphogenesis and NO signaling): 2 of 11 genomes (Tmel_0755, Kole_1155)

Regulog: HcpR - Thermotogales
Biological process: Nitrosative stress response
Effector: Nitric oxide
Regulator family: CRP
